FLNC
Type: protein
Organism: Homo sapiens
Identifier: Q14315
Protein name: Filamin-C

Curated causal relations that act on it:
1. FBLIM1 (Filamin-binding LIM protein 1) up-regulates the activity of FLNC by binding.
  Evidence (PMID 24165133; Mus musculus, NIH-3T3 cell): Kindlin binds migfilin tandem LIM domains and regulates migfilin focal adhesion localization and recruitment dynamics. Two integrin-binding proteins present in FAs, kindlin-1 and kindlin-2, are important for integrin activation, FA formation, and signaling. By binding filamin, migfilin provides a link between kindlin and the actin cytoskeleton.
2. AKT (protein family: AKT1, AKT2, AKT3) stabilizes FLNC by phosphorylation at Ser2233 (LGRERLGsFGSITRQ).
  Evidence (PMID 32444788; Mus musculus, C2C12 cell): We identified the extended basophilic phosphosite motif RxRxxp[S/T]xxp[S/T] in various proteins including filamin-C (FLNc). Importantly, this extended motif, located in a unique insert in Ig-like domain 20 of FLNc, is doubly phosphorylated. The protein kinases responsible for this dual-site phosphorylation are Akt and PKCα. Proximity proteomics and interaction analysis identified filamin A-interacting protein 1 (FILIP1) as direct FLNc binding partner. FILIP1 binding induces filamin degradation, thereby negatively regulating its function. Here, dual-site phosphorylation of FLNc not only reduces FILIP1 binding, providing a mechanism to shield FLNc from FILIP1-mediated degradation, but also enables fast dynamics of FLNc necessary for its function as signaling adaptor in cross-striated muscle cells. In vitro kinase assays combined with LC-MS confirmed hFLNc-S2233 as a substrate of Akt, whereas PKCα preferentially targeted S2236.
3. PRKCA (Protein kinase C alpha type) stabilizes FLNC by phosphorylation at Ser2236 (ERLGSFGsITRQQEG).
  Evidence (PMID 32444788; Mus musculus, C2C12 cell): We identified the extended basophilic phosphosite motif RxRxxp[S/T]xxp[S/T] in various proteins including filamin-C (FLNc). Importantly, this extended motif, located in a unique insert in Ig-like domain 20 of FLNc, is doubly phosphorylated. The protein kinases responsible for this dual-site phosphorylation are Akt and PKCα. Proximity proteomics and interaction analysis identified filamin A-interacting protein 1 (FILIP1) as direct FLNc binding partner. FILIP1 binding induces filamin degradation, thereby negatively regulating its function. Here, dual-site phosphorylation of FLNc not only reduces FILIP1 binding, providing a mechanism to shield FLNc from FILIP1-mediated degradation, but also enables fast dynamics of FLNc necessary for its function as signaling adaptor in cross-striated muscle cells. In vitro kinase assays combined with LC-MS confirmed hFLNc-S2233 as a substrate of Akt, whereas PKCα preferentially targeted S2236.
4. FILIP1L (Filamin A-interacting protein 1-like) destabilizes FLNC by binding.
  Evidence (PMID 32444788; Mus musculus, C2C12 cell): We identified the extended basophilic phosphosite motif RxRxxp[S/T]xxp[S/T] in various proteins including filamin-C (FLNc). Importantly, this extended motif, located in a unique insert in Ig-like domain 20 of FLNc, is doubly phosphorylated. The protein kinases responsible for this dual-site phosphorylation are Akt and PKCα. Proximity proteomics and interaction analysis identified filamin A-interacting protein 1 (FILIP1) as direct FLNc binding partner. FILIP1 binding induces filamin degradation, thereby negatively regulating its function. Here, dual-site phosphorylation of FLNc not only reduces FILIP1 binding, providing a mechanism to shield FLNc from FILIP1-mediated degradation, but also enables fast dynamics of FLNc necessary for its function as signaling adaptor in cross-striated muscle cells.